Caption: Decarboxylative fluorination of uronic acids via radical reaction. (a) decarboxylative fluorination via silver radical pathway, (b) Mes-Acr+-mediated oxidative decarboxylative fluorination.
Paper: Drug Discovery Based on Fluorine-Containing Glycomimetics. Xingxing Wei, et al. Molecules. 2023 Sep;28(18):6641. PMC10536126, F10
Pathway figure: Drug Discovery Based on Fluorine-Containing Glycomimetics
